USF3 (KIAA2018)
Signalling relations curated in SPIKE. Organism: Homo sapiens.

Upstream: ATM regulates (effect not stated) USF3 by phosphorylation [Matsuoka 2007, PMID 17525332]
Interacts with: NFYC (Y2H) [PMID 20936779]